# (Gal)4 (Glc)1 (GlcNAc)2 (LFuc)3
KEGG glycan G04900

[Properties]
Mass: 1673.5
Composition: (Gal)4 (Glc)1 (GlcNAc)2 (LFuc)3

[Cross-references]
CCSD
GlyTouCan: G01004EV
JCGGDB: JCGG-STR011281
